4-deoxy-L-erythro-hex-4-enopyranuronate (cpd33020) in ModelSEED biochemistry

formula C6H7O6, charge -1, mass 175.118; SMILES O=C([O-])C1=C[C@H](O)[C@H](O)C(O)O1; InChIKey IAKKJSVSFCTLRY-CXNXMFLNSA-M

MetaCyc CPD-17705

Formed in:
- (4S,5S)-4,5-Dihydroxy-2,6-dioxohexanoate => 4-deoxy-L-erythro-hex-4-enopyranuronate (rxn44120)
- CPD-12981 <=> 4-deoxy-L-erythro-hex-4-enopyranuronate (rxn45454, EC 4.2.2.26)